Organism: Pongo abelii (Sumatran orangutan) (Pongo pygmaeus abelii)

Sub-pathway: lanosterol from farnesyl diphosphate
Step 1 of 3: Squalene synthase, gene FDFT1, UniProt Q5R6U3, EC 2.5.1.21
  2 (2E,6E)-farnesyl diphosphate + NADPH + H(+) => squalene + 2 diphosphate + NADP(+) [RHEA:32295]
  2 (2E,6E)-farnesyl diphosphate + NADH + H(+) => squalene + 2 diphosphate + NAD(+) [RHEA:32299]
  presqualene diphosphate + NADH + H(+) => squalene + diphosphate + NAD(+) [RHEA:22228]
  presqualene diphosphate + NADPH + H(+) => squalene + diphosphate + NADP(+) [RHEA:22232]
  2 (2E,6E)-farnesyl diphosphate => presqualene diphosphate + diphosphate [RHEA:22672]
  Cofactors: Mg(2+)
  Location: Endoplasmic reticulum membrane; Multi-pass membrane protein
  Evidence for the pathway: curator inference

Pathway: lanosterol biosynthesis (terpene metabolism) in Pongo abelii (Sumatran orangutan) (Pongo pygmaeus abelii).
